Organism: Streptomyces purpurascens

Member: Aclacinomycin 10-hydroxylase RdmB, gene rdmB, UniProt Q54527, EC 4.1.1.-, 2.1.1.-
  15-demethylaclacinomycin T + AH2 + O2 => 10-decarboxymethylaclacinomycin T + A + CO2 + H2O [RHEA:45800] PMID:11004563
  10-carboxy-13-deoxycarminomycin + AH2 + O2 + H(+) = 10-hydroxy-13-deoxycarminomycin + A + CO2 + H2O [RHEA:82579] PMID:39308748
  10-hydroxy-13-deoxycarminomycin + S-adenosyl-L-methionine = 10-hydroxy-13-deoxydaunorubicin + S-adenosyl-L-homocysteine + H(+) [RHEA:82583] PMID:39308748
  Regulation: The hydroxylation reaction requires S-adenosyl-L-methionine (SAM) as a cofactor (PubMed:15548527, PubMed:39308748). S-adenosine-L-homocysteine and sinefungin (a SAM analog) can also support the decarboxylative hydroxylation activity with 10-carboxy-13-deoxycarminomycin as substrate (PubMed:39308748). SAM and its analogs are considered an essential structural ligand to maintain ternary structural integrity and the proper binding mode and orientation of electron-rich substrates during decarboxylative hydroxylation of C-10 by RdmB (PubMed:39308748).
  Evidence for the pathway: curator inference (PMID:14607118, PMID:15548527)
Member: Aklavinone 12-hydroxylase RdmE, gene rdmE, UniProt Q54530, EC 1.14.13.180
  aklavinone + NADPH + O2 + H(+) = epsilon-rhodomycinone + NADP(+) + H2O [RHEA:37835] PMID:10082933
  Cofactors: FAD
  Regulation: Inhibited by phenylglyoxal and 2,3-butanedione. NADP provides a partial protection against inhibition by phenylglyoxal. Increasing the methanol concentration in the assay causes inhibition of the enzyme.

Pathway: rhodomycin biosynthesis (antibiotic biosynthesis) in Streptomyces purpurascens.
